luteolin biosynthesis

Organism: Arabidopsis thaliana
Source: AraCyc 15.0

Identifier: PWY-5060
Pathway class: Flavone Biosynthesis
Linked pathways: (2S)-naringenin -> flavonoid biosynthesis
Evidence: experimental
References: PMID 10652133, 3738520, 11130659, 11516175, 16137727, 2221917, 12782296, 11773526

Summary:
General background: Flavones such as apigenin and luteolin represent one of the most abundant and important subclasses of the 9000 flavonoids described so far [PMID 10652133]. Flavones belong to the most widespread compounds in plants and have been found in all major land-plant lineages. 

The biosynthesis of flavones has been studied intensively because of their contribution to unique physiological and developmental processes in plants. Luteolin has a defined role as a signalling molecule involved in the induction and expression of nodulation genes [PMID 3738520]. Flavones in general have been demonstrated to be significantly involved in the evolvement of the preferred attractant for bee pollinators, i.e. blue flower colours which are restricted to the higher developed angiosperm plant families [PMID 11130659]. In addition, flavones possess antioxidative activity [PMID 11516175] frequently employed in the prevention of cancer and coronary heart disease [PMID 16137727]. 

About the pathway: The oxidation of flavanones to flavones is catalyzed by flavone synthases introducing a double bound between the C atoms 2 and 3 of the C-ring. Interestingly, the biosynthesis of flavone is carried out by two completely different flavone synthases, i.e. flavone synthase I (EC 1.14.11.22) and flavone synthase II. 

While flavone synthase II (FNS II), a membrane bound cytochrome P450 dependent monooxygenase is found in many plant families the soluble dioxygenase flavone synthase I (FNS I) has only been isolated from members of the Apiacea family to date [PMID 2221917]. FNS I belongs to the family of 2-oxoglutarate-dependent dioxygenases which are involved in many different metabolic processes of plants, bacteria, fungi and animals [PMID 11516175]. Among the five 2-oxoglutarate-dependent enzymes involved in flavonoid biosynthesis (compare flavonol biosynthesis) FNS I is considered highly pathway specific because of its distinct substrate specificity [PMID 12782296].

The flavone synthases I and II catalyze the 2,3-desaturation of the flavanone in one step, i.e. the formation of apigenin from naringnin and luteollin from eriodictyol, respectively (this pathway). Although it had been suggested that FSN I may catalyze a sequential C3 hydroxylation and dehydration a vicinal desaturation without the release of a free intermediate was experimentally verified [PMID 12782296]. The formation of the dihydroxylated B-ring compound luteolin requires an additional hydroxylation step carried out by the cytochrome P450 dependent monooxygenase flavonoid 3'(β)-hydroxylase [PMID 11773526]. The two possible routes leading to luteolin (via eridictyol or apigenin) are displayed in this pathway.

Reactions in order:
1. (2S)-naringenin + oxygen + NADPH => (2S)-eriodictyol + NADP+ + H2O (EC 1.14.14.82; RXN-7652)
   enzyme: naringenin,NADPH:oxygen oxidoreductase (3-hydroxylating), encoded by CYP75B1 (AT5G07990.1); evidence: experimental, PMID 11030432. Note: The gene encoding the flavonoid 3'-hydroxylase in Arabidopsis thaliana was isolated and its molecular function verfied by recombinant expression in yeast. The enzyme converted both naringenin and dihydrokaempferol into the corresponding 3',4'-hydroxylated products, i.e. eriodictyol and dihydroquercetin respectively. The enzyme has been characterized as a cytochrome P450-dependent monooxygenase and was highly expressed in senescing leaves, flowers and siliques [PMID 11030432]
   enzyme: flavonoid 3'-monooxygenase, encoded by CYP75B1 (AT5G07990.1); evidence: experimental, PMID 11030432
   enzyme: naringenin 3'-hydroxylase, encoded by AT3G61880.2; evidence: computational
2. (2S)-eriodictyol + 2-oxoglutarate + oxygen => luteolin + succinate + CO2 + H2O (EC 1.14.11.22; RXN-7687)
   no enzyme is linked to this step in the database
3. H+ + (2S)-eriodictyol + NADPH + oxygen => luteolin + NADP+ + 2 H2O (EC 1.14.13; RXN-7653)
   no enzyme is linked to this step in the database
   follows step 1
4. (2S)-naringenin + 2-oxoglutarate + oxygen => apigenin + succinate + CO2 + H2O + H+ (EC 1.14.11.22; RXN-7686)
   no enzyme is linked to this step in the database
5. (2S)-naringenin + oxygen + NADPH => apigenin + NADP+ + 2 H2O (EC 1.14.13; RXN-7650)
   no enzyme is linked to this step in the database
6. H+ + apigenin + NADPH + oxygen => luteolin + NADP+ + H2O (EC 1.14.13.21; RXN-7651)
   no enzyme is linked to this step in the database
   follows step 4

Genes (4): TT7, CYP78A9, CYP78A8, CYP78A6
